SEED subsystem: COG0523 and iron

Functional roles, each with the reactions it catalyses.

D-mannonate oxidoreductase (EC 1.1.1.57)
  rxn01775: NAD + D-Mannonate <=> NADH + H+ + D-Fructuronate
Similar to ferrous iron transporter protein B
  rxn05555: H2O [inside] + ATP [inside] + Fe+2 [outside] => ADP [inside] + Phosphate [inside] + H+ [inside] + Fe+2 [inside]